THAP7: pathway-derived functional interactions
Reactome functional interaction network. Organism: Homo sapiens.

THAP7 is acted on by [expression control] BCL3, BCLAF1, E2F4, E2F6, ETS1, FOSL1, GATA2, HDAC2, HMGN3, JUN, MAX, MXI1, MYC, NELFE, NFE2, REST, SETDB1, SIN3A, SMARCA4, SMARCB1, SP1, SP2, SRF, STAT1, STAT2, TAF1, YY1, ZBTB33, ZBTB7A, ZNF263.